Curated chemical-gene interactions, Comparative Toxicogenomics Database
Organism: Oryctolagus cuniculus

Interactions in context:
- the compound inhibits the reaction [ABCG2 protein results in increased secretion of bisbenzimide ethoxide trihydrochloride] (PMID 27288731)

Compound: dithianone (MeSH C018529)
